ADAMTS8 Promotes Cardiac Fibrosis Partly Through Activating EGFR Dependent Pathway
ADAMTS8 Promotes Cardiac Fibrosis Partly Through Activating EGFR Dependent Pathway. Yafang Zha, et al. Front Cardiovasc Med. 2022;9:797137. PMC8866452, F10

Illustrating ADAMTS8-mediated activation of EGFR signaling pathway by hypoxia and Ang-II stimulation.

Candidate Homo sapiens genes, from OCR of the figure and alias matching: ANGPT2, VPS51, ADAMTS8, AKT1, AKT2, AKT3, EGFR, YAP1, TEAD1, TEAD2, TEAD3, TEAD4, EPHB2, MAPK1, MAPK3
